Text mining of the figure suggests these Homo sapiens genes: SMO, MICE, GLI1, RUNX2

Paper: PMC8934501
Pathway figure: GSK-3B suppression upregulates Gli1 to alleviate osteogenesis inhibition in titanium nanoparticle-induced osteolysis
